Reactions with no subsystem in Homo sapiens (part 3 of 8)
Subsystem of Bordbar2011_MultiTissueType_MetabolicNetwork (BioModels MODEL1111070003), a genome-scale metabolic model of Homo sapiens. It holds 1446 reactions.

339. Beta oxidation of fatty acid
   8 CoA + 5 FAD + 8 H2O + 8 NAD+ + "octadecatrienoyl-CoA (C18:3CoA, n-3)" => 9 Acetyl-CoA + 5 FADH2 + 8 H+ + 8 NADH  (adipocyte_mitochondrion)

340. Beta oxidation of fatty acid
   9 CoA + "eicosenoyl-CoA (C20:1CoA, n-11)" + 8 FAD + 9 H2O + 9 NAD+ => 10 Acetyl-CoA + 8 FADH2 + 9 H+ + 9 NADH  (adipocyte_mitochondrion)

341. Beta oxidation of fatty acid
   9 CoA + "eicosenoyl-CoA (C20:1CoA, n-9)" + 8 FAD + 9 H2O + 9 NAD+ => 10 Acetyl-CoA + 8 FADH2 + 9 H+ + 9 NADH  (adipocyte_mitochondrion)

342. Beta oxidation of fatty acid
   9 CoA + "eicosadienoyl-CoA (C20:2CoA, n-6)" + 7 FAD + 9 H2O + 9 NAD+ => 10 Acetyl-CoA + 7 FADH2 + 9 H+ + 9 NADH  (adipocyte_mitochondrion)

343. Beta oxidation of fatty acid
   9 CoA + "eicosatrienoyl-CoA (C20:3CoA, n-6)" + 6 FAD + 9 H2O + 9 NAD+ => 10 Acetyl-CoA + 6 FADH2 + 9 H+ + 9 NADH  (adipocyte_mitochondrion)

344. Beta oxidation of fatty acid
   9 CoA + "eicosatetraenoyl-CoA (C20:4CoA, n-6)" + 5 FAD + 9 H2O + 9 NAD+ => 10 Acetyl-CoA + 5 FADH2 + 9 H+ + 9 NADH  (adipocyte_mitochondrion)

345. Beta oxidation of fatty acid
   10 CoA + "docosenoyl-CoA (C22:1CoA, n-9)" + 9 FAD + 10 H2O + 10 NAD+ => 11 Acetyl-CoA + 9 FADH2 + 10 H+ + 10 NADH  (adipocyte_mitochondrion)

346. Beta oxidation of fatty acid
   10 CoA + 6 FAD + 10 H2O + 10 NAD+ + "ocosatetraenoyl-CoA (C22:4CoA, n-6)" => 11 Acetyl-CoA + 6 FADH2 + 10 H+ + 10 NADH  (adipocyte_mitochondrion)

347. Beta oxidation of fatty acid
   10 CoA + "docosapentaenoyl-CoA (C22:5CoA, n-3)" + 5 FAD + 10 H2O + 10 NAD+ => 11 Acetyl-CoA + 5 FADH2 + 10 H+ + 10 NADH  (adipocyte_mitochondrion)

348. Beta oxidation of fatty acid
   10 CoA + "docosahexaenoyl-CoA (C22:6CoA, n-3)" + 4 FAD + 10 H2O + 10 NAD+ => 11 Acetyl-CoA + 4 FADH2 + 10 H+ + 10 NADH  (adipocyte_mitochondrion)

349. formate-tetrahydrofolate ligase, mitochondrial
   ATP + Formate + "5,6,7,8-Tetrahydrofolate" <=> 10-Formyltetrahydrofolate + ADP + Phosphate  (adipocyte_mitochondrion)

350. methenyltetrahydrofolate cyclohydrolase, mitochondrial
   H2O + "5,10-Methenyltetrahydrofolate" <=> 10-Formyltetrahydrofolate + H+  (adipocyte_mitochondrion)

351. L-glutamate 5-semialdehyde dehydratase (spontaneous)
   L-Glutamate 5-semialdehyde <=> 1-Pyrroline-5-carboxylate + H+ + H2O  (adipocyte_cytosol)

352. pyrroline-5-carboxylate reductase
   1-Pyrroline-5-carboxylate + 2 H+ + NADH => NAD+ + L-Proline  (adipocyte_cytosol)

353. pyrroline-5-carboxylate reductase
   1-Pyrroline-5-carboxylate + 2 H+ + NADPH => NADP+ + L-Proline  (adipocyte_cytosol)

354. glucose-6-phosphatase
   D-Glucose 6-phosphate + H2O => D-Glucose + Phosphate  (adipocyte_endoplasmic_reticulum)

355. glucose 6-phosphate dehydrogenase, endoplasmic reticulum
   D-Glucose 6-phosphate + NADP+ => "6-phospho-D-glucono-1,5-lactone" + H+ + NADPH  (adipocyte_endoplasmic_reticulum)

356. 6-phosphogluconolactonase, endoplasmic reticulum
   "6-phospho-D-glucono-1,5-lactone" + H2O => 6-Phospho-D-gluconate + H+  (adipocyte_endoplasmic_reticulum)

357. glutaminase, mitochondrial
   L-Glutamine + H2O => L-Glutamate + Ammonium  (adipocyte_mitochondrion)

358. glycine cleavage system, mitochondrial
   Glycine + NAD+ + "5,6,7,8-Tetrahydrofolate" => CO2 + "5,10-Methylenetetrahydrofolate" + NADH + Ammonium  (adipocyte_mitochondrion)

359. methylenetetrahydrofolate dehydrogenase (NAD), mitochondrial
   "5,10-Methylenetetrahydrofolate" + NAD+ <=> "5,10-Methenyltetrahydrofolate" + NADH  (adipocyte_mitochondrion)

360. methylenetetrahydrofolate dehydrogenase (NADP), mitochondrial
   "5,10-Methylenetetrahydrofolate" + NADP+ <=> "5,10-Methenyltetrahydrofolate" + NADPH  (adipocyte_mitochondrion)

361. GTP cyclohydrolase I
   GTP + H2O => "2-Amino-4-hydroxy-6-(erythro-1,2,3-trihydroxypropyl)dihydropteridine triphosphate" + Formate + H+  (adipocyte_cytosol)

362. 6-pyruvoyltetrahydropterin synthase
   "2-Amino-4-hydroxy-6-(erythro-1,2,3-trihydroxypropyl)dihydropteridine triphosphate" => "6-Pyruvoyl-5,6,7,8-tetrahydropterin" + Inorganic triphosphate  (adipocyte_cytosol)

363. sepiapterin reductase, reversible
   "6-Pyruvoyl-5,6,7,8-tetrahydropterin" + 2 H+ + 2 NADPH <=> 2 NADP+ + Tetrahydrobiopterin  (adipocyte_cytosol)

364. dihydropteridine reductase
   "6,7-Dihydrobiopterin" + H+ + NADH <=> NAD+ + Tetrahydrobiopterin  (adipocyte_cytosol)

365. phenylalanine 4-monooxygenase
   O2 + L-Phenylalanine + Tetrahydrobiopterin => "6,7-Dihydrobiopterin" + H2O + L-Tyrosine  (adipocyte_cytosol)

366. tyrosine 3-monooxygenase
   O2 + Tetrahydrobiopterin + L-Tyrosine => "6,7-Dihydrobiopterin" + H2O + "3,4-Dihydroxy-L-phenylalanine"  (adipocyte_cytosol)

367. inorganic triphosphatase
   H2O + Inorganic triphosphate => H+ + Phosphate + Diphosphate  (adipocyte_cytosol)

368. guanylate cyclase
   GTP => "3',5'-Cyclic GMP" + Diphosphate  (adipocyte_cytosol)

369. 3',5'-cyclic-nucleotide phosphodiesterase
   "3',5'-Cyclic GMP" + H2O => GMP + H+  (adipocyte_cytosol)

370. carbonate dehydratase (HCO3 equilibration reaction)
   CO2 + H2O <=> H+ + Bicarbonate  (adipocyte_cytosol)

371. HCO3 equilibration reaction, mitochondrial
   CO2 + H2O <=> H+ + Bicarbonate  (adipocyte_mitochondrion)

372. hexokinase (D-glucose:ATP)
   ATP + D-Glucose => ADP + D-Glucose 6-phosphate + H+  (adipocyte_cytosol)

373. glucose 6-phosphate dehydrogenase
   D-Glucose 6-phosphate + NADP+ <=> "6-phospho-D-glucono-1,5-lactone" + H+ + NADPH  (adipocyte_cytosol)

374. 6-phosphogluconolactonase
   "6-phospho-D-glucono-1,5-lactone" + H2O => 6-Phospho-D-gluconate + H+  (adipocyte_cytosol)

375. phosphogluconate dehydrogenase
   6-Phospho-D-gluconate + NADP+ => CO2 + NADPH + D-Ribulose 5-phosphate  (adipocyte_cytosol)

376. ribulose 5-phosphate 3-epimerase
   D-Ribulose 5-phosphate <=> D-Xylulose 5-phosphate  (adipocyte_cytosol)

377. ribose-5-phosphate isomerase
   alpha-D-Ribose 5-phosphate <=> D-Ribulose 5-phosphate  (adipocyte_cytosol)

378. myo-Inositol-1-phosphate synthase
   D-Glucose 6-phosphate => 1D-myo-Inositol 1-phosphate  (adipocyte_cytosol)

379. myo-inositol 1-phosphatase
   H2O + 1D-myo-Inositol 1-phosphate => myo-Inositol + Phosphate  (adipocyte_cytosol)

380. phosphoglucomutase
   D-Glucose 1-phosphate <=> D-Glucose 6-phosphate  (adipocyte_cytosol)

381. IMP dehydrogenase
   H2O + IMP + NAD+ => H+ + NADH + Xanthosine 5'-phosphate  (adipocyte_cytosol)

382. mevalonate kinase (atp)
   ATP + (R)-Mevalonate => (R)-5-Phosphomevalonate + ADP + H+  (adipocyte_peroxisome)

383. phosphomevalonate kinase, reversible, peroxisome
   (R)-5-Phosphomevalonate + ATP <=> (R)-5-Diphosphomevalonate + ADP  (adipocyte_peroxisome)

384. diphosphomevalonate decarboxylase
   (R)-5-Diphosphomevalonate + ATP => ADP + CO2 + Isopentenyl diphosphate + Phosphate  (adipocyte_peroxisome)

385. isopentenyl-diphosphate D-isomerase, peroxisomal
   Isopentenyl diphosphate <=> Dimethylallyl diphosphate  (adipocyte_peroxisome)

386. nucleoside-diphosphate kinase (ATP:GDP)
   ATP + GDP <=> ADP + GTP  (adipocyte_cytosol)

387. nucleoside-diphosphate kinase (ATP:GDP)
   ATP + GDP <=> ADP + GTP  (adipocyte_mitochondrion)

388. nucleoside-diphosphate kinase (ATP:UDP)
   ATP + UDP <=> ADP + UTP  (adipocyte_cytosol)

389. CTP synthase (NH3)
   ATP + Ammonium + UTP => ADP + CTP + 2 H+ + Phosphate  (adipocyte_cytosol)

390. UTP-glucose-1-phosphate uridylyltransferase
   D-Glucose 1-phosphate + H+ + UTP <=> Diphosphate + UDPglucose  (adipocyte_cytosol)

391. glycogen synthase (UDPGlc)
   UDPglucose => glycogen + H+ + UDP  (adipocyte_cytosol)

392. glycogen phosphorylase
   glycogen + Phosphate => D-Glucose 1-phosphate  (adipocyte_cytosol)

393. 5'-nucleotidase (AMP)
   AMP + H2O => Adenosine + Phosphate  (adipocyte_cytosol)

394. Nucleoside triphosphate pyrophosphorylase (atp)
   ATP + H2O => AMP + H+ + Diphosphate  (adipocyte_mitochondrion)

395. orotidine-5'-phosphate decarboxylase
   H+ + Orotidine 5'-phosphate => CO2 + UMP  (adipocyte_cytosol)

396. UMP kinase
   ATP + UMP <=> ADP + UDP  (adipocyte_cytosol)

397. orotate phosphoribosyltransferase
   Orotidine 5'-phosphate + Diphosphate <=> Orotate + 5-Phospho-alpha-D-ribose 1-diphosphate  (adipocyte_cytosol)

398. phosphoribosylpyrophosphate synthetase
   ATP + alpha-D-Ribose 5-phosphate <=> AMP + H+ + 5-Phospho-alpha-D-ribose 1-diphosphate  (adipocyte_cytosol)

399. propionyl-CoA synthetase
   ATP + CoA + Propionate <=> AMP + Propanoyl-CoA (C3:0CoA) + Diphosphate  (adipocyte_cytosol)

400. carnitine propionyltransferase
   L-Carnitine + Propanoyl-CoA (C3:0CoA) <=> CoA + propionyl-carnitine  (adipocyte_cytosol)

401. pantothenate kinase
   ATP + (R)-Pantothenate => D-4'-Phosphopantothenate + ADP + H+  (adipocyte_cytosol)

402. inorganic diphosphatase
   H2O + Diphosphate => H+ + 2 Phosphate  (adipocyte_cytosol)

403. inorganic diphosphatase, endoplasmic reticulum
   H2O + Diphosphate => H+ + 2 Phosphate  (adipocyte_endoplasmic_reticulum)

404. inorganic pyrophosphatase
   H2O + Diphosphate => H+ + 2 Phosphate  (adipocyte_mitochondrion)

405. phosphatidylserine decarboxylase, human adipocyte
   H+ + 0.001 "Phosphatidylserine, human adipocyte" => CO2 + 0.001 "phosphatidylethanolamine, human adipoctye"  (adipocyte_cytosol)

406. sarcosine oxidase
   H2O + O2 + Sarcosine => Formaldehyde + Glycine + Hydrogen peroxide  (adipocyte_peroxisome)

407. superoxide dismutase
   2 H+ + 2 Superoxide => Hydrogen peroxide + O2  (adipocyte_cytosol)

408. superoxide dismutase, mitochondrial
   2 H+ + 2 Superoxide => Hydrogen peroxide + O2  (adipocyte_mitochondrion)

409. superoxide dismutase, peroxisome
   2 H+ + 2 Superoxide => Hydrogen peroxide + O2  (adipocyte_peroxisome)

410. Squalene synthase, endoplasmic reticulum
   2 Farnesyl diphosphate + H+ + NADPH => NADP+ + 2 Diphosphate + Squalene  (adipocyte_endoplasmic_reticulum)

411. Squalene epoxidase, endoplasmic reticular
   H+ + NADPH + O2 + Squalene => H2O + NADP+ + "(S)-Squalene-2,3-epoxide"  (adipocyte_endoplasmic_reticulum)

412. lanosterol synthase, endoplasmic reticulum
   "(S)-Squalene-2,3-epoxide" => Lanosterol  (adipocyte_endoplasmic_reticulum)

413. cytochrome P450 lanosterol 14-alpha-demethylase
   2 H+ + Lanosterol + 3 NADPH + 3 O2 => "4,4-dimethylcholesta-8,14,24-trienol" + Formate + 4 H2O + 3 NADP+  (adipocyte_endoplasmic_reticulum)

414. C-14 sterol reductase, endoplasmic reticulum
   "4,4-dimethylcholesta-8,14,24-trienol" + H+ + NADPH => "4,4-dimethylzymosterol" + NADP+  (adipocyte_endoplasmic_reticulum)

415. C-4 sterol methyl oxidase (4,4-dimethylzymosterol), endoplasmic reticulum
   "4,4-dimethylzymosterol" + 2 H+ + 3 NADPH + 3 O2 => 4-Methylzymosterol intermediate 1 + 4 H2O + 3 NADP+  (adipocyte_endoplasmic_reticulum)

416. C-3 sterol dehydrogenase NADH, (4-methylzymosterol)
   4-Methylzymosterol intermediate 1 + NAD+ => 4-Methylzymosterol intermediate 2 + CO2 + NADH  (adipocyte_endoplasmic_reticulum)

417. C-4 methyl sterol oxidase NADH
   4-Methylzymosterol intermediate 2 + NAD+ + O2 => CO2 + H+ + NADH + zymosterone  (adipocyte_endoplasmic_reticulum)

418. C-3 sterol keto reductase (zymosterol), endoplasmic reticulum
   H+ + NADPH + zymosterone => NADP+ + Zymosterol  (adipocyte_endoplasmic_reticulum)

419. cholestenol delta-isomerase
   Zymosterol <=> "5alpha-Cholesta-7,24-dien-3beta-ol"  (adipocyte_endoplasmic_reticulum)

420. Lathosterol oxidase
   "5alpha-Cholesta-7,24-dien-3beta-ol" + H+ + NADPH + O2 => 7-Dehydrodesmosterol + 2 H2O + NADP+  (adipocyte_endoplasmic_reticulum)

421. 7-dehydrocholesterol reductase
   7-Dehydrodesmosterol + H+ + NADPH => Desmosterol + NADP+  (adipocyte_endoplasmic_reticulum)

422. delta24-sterol reductase
   Desmosterol + H+ + NADPH => Cholesterol + NADP+  (adipocyte_endoplasmic_reticulum)

423. delta24-sterol reductase
   "5alpha-Cholesta-7,24-dien-3beta-ol" + H+ + NADPH => Lathosterol + NADP+  (adipocyte_endoplasmic_reticulum)

424. 3-beta-hydroxysteroid-delta(8),delta(7)-isomerase
   Zymostenol <=> Lathosterol  (adipocyte_endoplasmic_reticulum)

425. lathosterol oxidase (NAD), endoplasmic reticulum
   H+ + Lathosterol + NADH + O2 => 7-Dehydrocholesterol + 2 H2O + NAD+  (adipocyte_endoplasmic_reticulum)

426. 7-dehydrocholesterol reductase
   7-Dehydrocholesterol + H+ + NADPH => Cholesterol + NADP+  (adipocyte_endoplasmic_reticulum)

427. lathosterol oxidase (NADP), endoplasmic reticulum
   H+ + Lathosterol + NADPH + O2 => 7-Dehydrocholesterol + 2 H2O + NADP+  (adipocyte_endoplasmic_reticulum)

428. delta24-sterol reductase
   H+ + NADPH + Zymosterol => NADP+ + Zymostenol  (adipocyte_endoplasmic_reticulum)

429. C-4 methyl sterol oxidase NADPH
   4-Methylzymosterol intermediate 2 + NADP+ + O2 => CO2 + H+ + NADPH + zymosterone  (adipocyte_endoplasmic_reticulum)

430. C-3 sterol dehydrogenase NADPH, (4-methylzymosterol)
   4-Methylzymosterol intermediate 1 + NADP+ => 4-Methylzymosterol intermediate 2 + CO2 + NADPH  (adipocyte_endoplasmic_reticulum)

431. succinate dehydrogenase cytochrome b
   FADH2 + Ubiquinone-10 <=> FAD + Ubiquinol-10  (adipocyte_mitochondrion)

432. uridine kinase (ITP:Uridine)
   ITP + Uridine => H+ + IDP + UMP  (adipocyte_cytosol)

433. Aminoacetone:oxygen oxidoreductase(deaminating)(flavin-containing)
   Aminoacetone + H2O + O2 => Hydrogen peroxide + Methylglyoxal + Ammonium  (hepatocyte_cytosol)

434. Aldose reductase
   H2O + Methylglyoxal + NADP+ => 2 H+ + NADPH + Pyruvate  (hepatocyte_cytosol)

435. L-alanine transaminase
   2-Oxoglutarate + L-Alanine <=> L-Glutamate + Pyruvate  (hepatocyte_cytosol)

436. aspartate transaminase
   2-Oxoglutarate + L-Aspartate <=> L-Glutamate + Oxaloacetate  (hepatocyte_cytosol)

437. aspartate transaminase
   2-Oxoglutarate + L-Cysteine <=> L-Glutamate + Mercaptopyruvate  (hepatocyte_cytosol)

438. glutamine synthetase
   ATP + L-Glutamate + Ammonium => ADP + L-Glutamine + H+ + Phosphate  (hepatocyte_cytosol)

439. asparagine synthase (glutamine-hydrolysing)
   L-Aspartate + ATP + L-Glutamine + H2O => AMP + L-Asparagine + L-Glutamate + H+ + Diphosphate  (hepatocyte_cytosol)

440. L-asparaginase
   L-Asparagine + H2O => L-Aspartate + Ammonium  (hepatocyte_cytosol)

441. adenylosuccinate synthetase
   L-Aspartate + GTP + IMP => "N6-(1,2-Dicarboxyethyl)-AMP" + GDP + 2 H+ + Phosphate  (hepatocyte_cytosol)

442. adenylsuccinate lyase
   "N6-(1,2-Dicarboxyethyl)-AMP" <=> AMP + Fumarate  (hepatocyte_cytosol)

443. adenylosuccinate lyase
   (S)-2-[5-Amino-1-(5-phospho-D-ribosyl)imidazole-4-carboxamido]succinate <=> 5-Amino-1-(5-Phospho-D-ribosyl)imidazole-4-carboxamide + Fumarate  (hepatocyte_cytosol)

444. phosphoribosylaminoimidazolecarboxamide formyltransferase
   10-Formyltetrahydrofolate + 5-Amino-1-(5-Phospho-D-ribosyl)imidazole-4-carboxamide <=> 5-Formamido-1-(5-phospho-D-ribosyl)imidazole-4-carboxamide + "5,6,7,8-Tetrahydrofolate"  (hepatocyte_cytosol)

445. IMP cyclohydrolase
   H2O + IMP <=> 5-Formamido-1-(5-phospho-D-ribosyl)imidazole-4-carboxamide  (hepatocyte_cytosol)

446. dihydrofolate reductase
   "7,8-Dihydrofolate" + H+ + NADPH <=> NADP+ + "5,6,7,8-Tetrahydrofolate"  (hepatocyte_cytosol)

447. formate-tetrahydrofolate ligase
   ATP + Formate + "5,6,7,8-Tetrahydrofolate" <=> 10-Formyltetrahydrofolate + ADP + Phosphate  (hepatocyte_cytosol)

448. formyltetrahydrofolate dehydrogenase
   10-Formyltetrahydrofolate + H2O + NADP+ => CO2 + H+ + NADPH + "5,6,7,8-Tetrahydrofolate"  (hepatocyte_cytosol)

449. Formaldehyde activation (spontaneous)
   Formaldehyde + "5,6,7,8-Tetrahydrofolate" => H2O + "5,10-Methylenetetrahydrofolate"  (hepatocyte_cytosol)

450. glycine hydroxymethyltransferase
   L-Serine + "5,6,7,8-Tetrahydrofolate" <=> Glycine + H2O + "5,10-Methylenetetrahydrofolate"  (hepatocyte_cytosol)

451. bile acid Coenzyme A: amino acid N-acyltransferase
   Choloyl-CoA + Glycine => CoA + glycocholate + H+  (hepatocyte_cytosol)

452. glycine N-methyltransferase
   S-Adenosyl-L-methionine + Glycine => S-Adenosyl-L-homocysteine + H+ + Sarcosine  (hepatocyte_cytosol)

453. adenosylhomocysteinase
   S-Adenosyl-L-homocysteine + H2O <=> Adenosine + L-Homocysteine  (hepatocyte_cytosol)

454. adenosine kinase
   Adenosine + ATP => ADP + AMP + H+  (hepatocyte_cytosol)

455. cystathionine b-synthase
   L-Homocysteine + L-Serine => L-Cystathionine + H2O  (hepatocyte_cytosol)

456. cystathionine g-lyase
   L-Cystathionine + H2O => 2-Oxobutanoate + L-Cysteine + Ammonium  (hepatocyte_cytosol)

457. cysteine dioxygenase
   L-Cysteine + O2 => 3-Sulfino-L-alanine  (hepatocyte_cytosol)

458. aspartate transaminase
   3-Sulfino-L-alanine + 2-Oxoglutarate => L-Glutamate + 3-Sulfinylpyruvate  (hepatocyte_cytosol)

459. glutamate-cysteine ligase
   ATP + L-Cysteine + L-Glutamate => ADP + gamma-L-Glutamyl-L-cysteine + H+ + Phosphate  (hepatocyte_cytosol)

460. glutathione synthase, reversible
   ATP + gamma-L-Glutamyl-L-cysteine + Glycine <=> ADP + Reduced glutathione + H+ + Phosphate  (hepatocyte_cytosol)

461. Glutathione:cystine oxidoreductase
   L-Cystine + 2 Reduced glutathione <=> 2 L-Cysteine + Oxidized glutathione  (hepatocyte_cytosol)

462. cystine reductase (NADH)
   2 L-Cysteine + NAD+ <=> L-Cystine + H+ + NADH  (hepatocyte_cytosol)

463. phosphopantothenate-cysteine ligase
   D-4'-Phosphopantothenate + CTP + L-Cysteine => N-((R)-4-Phosphopantothenoyl)-L-cysteine + CDP + H+ + Phosphate  (hepatocyte_cytosol)

464. phosphopantothenoylcysteine decarboxylase
   N-((R)-4-Phosphopantothenoyl)-L-cysteine + H+ => CO2 + Pantetheine 4'-phosphate  (hepatocyte_cytosol)

465. pantetheine-phosphate adenylyltransferase
   ATP + H+ + Pantetheine 4'-phosphate <=> Dephospho-CoA + Diphosphate  (hepatocyte_cytosol)

466. dephospho-CoA kinase
   ATP + Dephospho-CoA => ADP + CoA + H+  (hepatocyte_cytosol)

467. cytidylate kinase (CMP)
   ATP + CMP <=> ADP + CDP  (hepatocyte_cytosol)

468. cytidylate kinase (CMP)(GTP)
   CMP + GTP <=> CDP + GDP  (hepatocyte_cytosol)

469. nucleoside-diphosphate kinase (ATP:CDP)
   ATP + CDP <=> ADP + CTP  (hepatocyte_cytosol)

470. choline phosphate cytididyltransferase
   Choline phosphate + CTP + H+ => CDPcholine + Diphosphate  (hepatocyte_cytosol)

471. Ceramide cholinephosphotransferase, hepatocyte
   CDPcholine + 0.001 "ceramide, hepatocyte" => CMP + 0.001 "Sphingomyelin, hepatocyte"  (hepatocyte_cytosol)

472. diacylglycerol cholinephosphotransferase, human hepatocyte
   0.001 "1,2-Diacylglycerol, human hepatocyte" + CDPcholine => CMP + H+ + 0.001 "Phosphatidylcholine, human hepatocyte"  (hepatocyte_cytosol)

473. Ceramide cholinephosphotransferase, human hepatocyte
   0.001 "ceramide, hepatocyte" + H+ + 0.001 "Phosphatidylcholine, human hepatocyte" => 0.001 "1,2-Diacylglycerol, human hepatocyte" + 0.001 "Sphingomyelin, hepatocyte"  (hepatocyte_cytosol)

474. diacylglycerol kinase
   0.001 "1,2-Diacylglycerol, human hepatocyte" + ATP => ADP + H+ + 0.001 "Phosphatidate, Hepatocyte"  (hepatocyte_cytosol)

475. diacylglycerol pyrophosphate phosphatase, human hepatocyte
   H2O + 0.001 "Phosphatidate, Hepatocyte" => 0.001 "1,2-Diacylglycerol, human hepatocyte" + Phosphate  (hepatocyte_cytosol)

476. triglycerol synthesis, hepatocyte
   0.001 "1,2-Diacylglycerol, human hepatocyte" + 0.001 "average fatty-acyl CoA, human hepatocyte" => CoA + 0.001 "triglyceride, hepatocyte"  (hepatocyte_cytosol)

477. triacylglycerol hydrolase, human hepatocyte
   H2O + 0.001 "triglyceride, hepatocyte" => 0.001 "1,2-Diacylglycerol, human hepatocyte" + 0.001 "Average fatty acid, human hepatocyte" + H+  (hepatocyte_cytosol)

478. cholesterol esterase, hepatocyte
   Cholesterol + 0.001 "Average fatty acid, human hepatocyte" + H+ <=> 0.001 "Cholesterol ester, hepatocyte" + H2O  (hepatocyte_cytosol)

479. CDP-Diacylglycerol synthetase, human hepatocyte
   CTP + H+ + 0.001 "Phosphatidate, Hepatocyte" <=> 0.001 "CDPdiacylglycerol, human hepatocyte" + Diphosphate  (hepatocyte_cytosol)

480. phosphatidylinositol synthase, human hepatocyte
   0.001 "CDPdiacylglycerol, human hepatocyte" + myo-Inositol <=> CMP + H+ + 0.001 "phosphatidyl-1D-myo-inositol, human hepatocyte"  (hepatocyte_cytosol)

481. Phospholipase A (phosphatidylcholine), hepatocyte
   H2O + 0.001 "Phosphatidylcholine, human hepatocyte" => 0.001 1-Acyl-sn-glycero-3-phosphocholine + 0.005 "docosahexaenoate (C22:6, n-3)" + 0.002 "docosapentaenoate (C22:5, n-3)" + 0.002 "docosapentaenoate (C22:5, n-6)" + 0.013 dodecanoate (C12:0) + 0.001 Eicosanoate (n-C20:0) + 0.003 "eicosenoate (C20:1, n-9)" + 0.001 "eicosapentaenoate (C20:5, n-3)" + 0.004 "eicosatrienoate (C20:3, n-6)" + 0.001 "eicosatrienoate (C20:3,n-9)" + 0.027 "eicosatetraenoate (C20:4, n-6)" + H+ + 0.355 hexadecanoate (n-C16:0) + 0.06 "hexadecenoate (C16:1, n-7)" + 0.001 heptadecanoate (C17:0) + 0.073 octadecanoate (n-C18:0) + 0.285 "octadecenoate (C18:1, n-9)" + 0.002 "octadecatrienoate (C18:3, n-3)" + 0.001 "octadecatrienoate (C18:3, n-6)" + 0.124 "octadecadienoate (C18:2, n-6)" + 0.002 "ocosatetraenoate (C22:4, n-6)" + 0.003 pentadecanoate (C15:0) + 0.034 tetradecanoate (C14:0) + 0.001 "tetradecenoate (C14:1, n-7)"  (hepatocyte_cytosol)

482. fatty-acid--CoA ligase (docosahexaenoate, C22:6 n-3)
   ATP + CoA + "docosahexaenoate (C22:6, n-3)" <=> AMP + "docosahexaenoyl-CoA (C22:6CoA, n-3)" + Diphosphate  (hepatocyte_cytosol)

483. 1-Acyl-glycerol-3-phosphate acyltransferase, hepatocyte specific
   0.001 "1-Acyl-sn-glycerol 3-phosphate, hepatocyte" + 0.013 Dodecanoyl-CoA (n-C12:0CoA) + 0.005 "docosahexaenoyl-CoA (C22:6CoA, n-3)" + 0.002 "docosapentaenoyl-CoA (C22:5CoA, n-3)" + 0.002 "docosapentaenoyl-CoA (C22:5CoA, n-6)" + 0.001 Eicosanoyl-CoA (n-C20:0CoA) + 0.003 "eicosenoyl-CoA (C20:1CoA, n-9)" + 0.001 "eicosapentaenoyl-CoA (C20:5CoA, n-3)" + 0.004 "eicosatrienoyl-CoA (C20:3CoA, n-6)" + 0.001 "eicosatrienoyl-CoA (C20:3CoA, n-9)" + 0.027 "eicosatetraenoyl-CoA (C20:4CoA, n-6)" + 0.06 "hexadecenoyl-CoA (C16:1CoA, n-7)" + 0.001 heptadecanoyl CoA (C17:0CoA) + 0.124 "octadecadienoyl-CoA (C18:2CoA, n-6)" + 0.002 "octadecatrienoyl-CoA (C18:3CoA, n-3)" + 0.001 "octadecatrienoyl-CoA (C18:3CoA, n-6)" + 0.285 "octadecenoyl-CoA (C18:1CoA, n-9)" + 0.002 "ocosatetraenoyl-CoA (C22:4CoA, n-6)" + 0.003 pentadecanoyl-CoA (C15:0CoA) + 0.355 Palmitoyl-CoA (n-C16:0CoA) + 0.073 Stearyl-CoA (n-C18:0CoA) + 0.034 Tetradecanoyl-CoA (n-C14:0CoA) + 0.001 "tetradecenoyl-CoA (C14:1CoA, n-7)" => CoA + 0.001 "Phosphatidate, Hepatocyte"  (hepatocyte_cytosol)

484. carnitine docosahexaenoyltransferase (C22:6Crn, n3)
   L-Carnitine + "docosahexaenoyl-CoA (C22:6CoA, n-3)" <=> CoA + "docosahexaenoyl carnitine (C22:6Crn, n-3)"  (hepatocyte_cytosol)

485. glycerol 3-phosphate acyltransferase, hepatocyte specific
   0.013 Dodecanoyl-CoA (n-C12:0CoA) + 0.005 "docosahexaenoyl-CoA (C22:6CoA, n-3)" + 0.002 "docosapentaenoyl-CoA (C22:5CoA, n-3)" + 0.002 "docosapentaenoyl-CoA (C22:5CoA, n-6)" + 0.001 Eicosanoyl-CoA (n-C20:0CoA) + 0.003 "eicosenoyl-CoA (C20:1CoA, n-9)" + 0.001 "eicosapentaenoyl-CoA (C20:5CoA, n-3)" + 0.004 "eicosatrienoyl-CoA (C20:3CoA, n-6)" + 0.001 "eicosatrienoyl-CoA (C20:3CoA, n-9)" + 0.027 "eicosatetraenoyl-CoA (C20:4CoA, n-6)" + sn-Glycerol 3-phosphate + 0.06 "hexadecenoyl-CoA (C16:1CoA, n-7)" + 0.001 heptadecanoyl CoA (C17:0CoA) + 0.124 "octadecadienoyl-CoA (C18:2CoA, n-6)" + 0.002 "octadecatrienoyl-CoA (C18:3CoA, n-3)" + 0.001 "octadecatrienoyl-CoA (C18:3CoA, n-6)" + 0.285 "octadecenoyl-CoA (C18:1CoA, n-9)" + 0.002 "ocosatetraenoyl-CoA (C22:4CoA, n-6)" + 0.003 pentadecanoyl-CoA (C15:0CoA) + 0.355 Palmitoyl-CoA (n-C16:0CoA) + 0.073 Stearyl-CoA (n-C18:0CoA) + 0.034 Tetradecanoyl-CoA (n-C14:0CoA) + 0.001 "tetradecenoyl-CoA (C14:1CoA, n-7)" => 0.001 "1-Acyl-sn-glycerol 3-phosphate, hepatocyte" + CoA  (hepatocyte_cytosol)

486. Average fatty acyl-coa, hepatocyte
   ATP + CoA + 0.005 "docosahexaenoate (C22:6, n-3)" + 0.002 "docosapentaenoate (C22:5, n-3)" + 0.002 "docosapentaenoate (C22:5, n-6)" + 0.013 dodecanoate (C12:0) + 0.001 Eicosanoate (n-C20:0) + 0.003 "eicosenoate (C20:1, n-9)" + 0.001 "eicosapentaenoate (C20:5, n-3)" + 0.004 "eicosatrienoate (C20:3, n-6)" + 0.001 "eicosatrienoate (C20:3,n-9)" + 0.027 "eicosatetraenoate (C20:4, n-6)" + 0.355 hexadecanoate (n-C16:0) + 0.06 "hexadecenoate (C16:1, n-7)" + 0.001 heptadecanoate (C17:0) + 0.073 octadecanoate (n-C18:0) + 0.285 "octadecenoate (C18:1, n-9)" + 0.002 "octadecatrienoate (C18:3, n-3)" + 0.001 "octadecatrienoate (C18:3, n-6)" + 0.124 "octadecadienoate (C18:2, n-6)" + 0.002 "ocosatetraenoate (C22:4, n-6)" + 0.003 pentadecanoate (C15:0) + 0.034 tetradecanoate (C14:0) + 0.001 "tetradecenoate (C14:1, n-7)" <=> AMP + 0.001 "average fatty-acyl CoA, human hepatocyte" + Diphosphate  (hepatocyte_cytosol)

487. acyl-coA cholesterol acyltransferase, Hepatocyte
   Cholesterol + 0.001 "average fatty-acyl CoA, human hepatocyte" => 0.001 "Cholesterol ester, hepatocyte" + CoA  (hepatocyte_cytosol)

488. Ceramide synthase, hepatocyte
   0.001 "average fatty-acyl CoA, human hepatocyte" + Sphinganine => CoA + 0.001 "dihydroceramide, hepatocyte" + H+  (hepatocyte_cytosol)

489. Dihydroceramide desaturase, hepatocyte
   0.001 "dihydroceramide, hepatocyte" + H+ + NADPH + O2 => 0.001 "ceramide, hepatocyte" + 2 H2O + NADP+  (hepatocyte_cytosol)

490. fatty-acid--CoA ligase (docosapentaenoate, C22:5 n-3)
   ATP + CoA + "docosapentaenoate (C22:5, n-3)" <=> AMP + "docosapentaenoyl-CoA (C22:5CoA, n-3)" + Diphosphate  (hepatocyte_cytosol)

491. carnitine docosapentaenoyltransferase (C22:5Crn, n3)
   L-Carnitine + "docosapentaenoyl-CoA (C22:5CoA, n-3)" <=> CoA + "docosapentaenoyl carnitine (C22:5Crn, n-3)"  (hepatocyte_cytosol)

492. fatty acyl-CoA desaturase (C22:5CoA, n3 -> C22:6CoA, n3)
   "docosapentaenoyl-CoA (C22:5CoA, n-3)" + H+ + NADPH + O2 => "docosahexaenoyl-CoA (C22:6CoA, n-3)" + 2 H2O + NADP+  (hepatocyte_cytosol)

493. fatty-acid--CoA ligase (C22:5 n-6)
   ATP + CoA + "docosapentaenoate (C22:5, n-6)" <=> AMP + "docosapentaenoyl-CoA (C22:5CoA, n-6)" + Diphosphate  (hepatocyte_cytosol)

494. carnitine docosapentaenoyltransferase (C22:5Crn, n6)
   L-Carnitine + "docosapentaenoyl-CoA (C22:5CoA, n-6)" <=> CoA + "docosapentaenoyl carnitine (C22:5Crn, n-6)"  (hepatocyte_cytosol)

495. fatty-acid--CoA ligase (dodecanoate, C12:0)
   ATP + CoA + dodecanoate (C12:0) <=> AMP + Dodecanoyl-CoA (n-C12:0CoA) + Diphosphate  (hepatocyte_cytosol)

496. carnitine dodecanoyltransferase (C12:0Crn)
   L-Carnitine + Dodecanoyl-CoA (n-C12:0CoA) <=> CoA + dodecanoylcarnitine (C12:0Crn)  (hepatocyte_cytosol)

497. fatty acid synthase (n-C14:0)
   dodecanoate (C12:0) + 3 H+ + Malonyl-CoA + 2 NADPH => CO2 + CoA + H2O + 2 NADP+ + tetradecanoate (C14:0)  (hepatocyte_cytosol)

498. fatty-acid--CoA ligase (tetradecanoate)
   ATP + CoA + tetradecanoate (C14:0) <=> AMP + Diphosphate + Tetradecanoyl-CoA (n-C14:0CoA)  (hepatocyte_cytosol)

499. carnitine tetradecanoyltransferase (C14:0Crn)
   L-Carnitine + Tetradecanoyl-CoA (n-C14:0CoA) <=> CoA + tetradecanoylcarnitine (C14:0Crn)  (hepatocyte_cytosol)

500. Myristoyl-CoA desaturase (n-C14:0CoA -> C14:1CoA, n-7)
   H+ + NADPH + O2 + Tetradecanoyl-CoA (n-C14:0CoA) => 2 H2O + NADP+ + "tetradecenoyl-CoA (C14:1CoA, n-7)"  (hepatocyte_cytosol)

501. carnitine tetradecenoyltransferase (C14:1Crn, n7)
   L-Carnitine + "tetradecenoyl-CoA (C14:1CoA, n-7)" <=> CoA + "tetradecenoyl carnitine (C14:1Crn, n-7)"  (hepatocyte_cytosol)

502. fatty-acid--CoA ligase (tetradecenoate, C14:1 n-7)
   ATP + CoA + "tetradecenoate (C14:1, n-7)" <=> AMP + Diphosphate + "tetradecenoyl-CoA (C14:1CoA, n-7)"  (hepatocyte_cytosol)

503. fatty acid synthase (n-C16:0)
   3 H+ + Malonyl-CoA + 2 NADPH + tetradecanoate (C14:0) => CO2 + CoA + H2O + hexadecanoate (n-C16:0) + 2 NADP+  (hepatocyte_cytosol)

504. fatty-acid--CoA ligase (hexadecanoate)
   ATP + CoA + hexadecanoate (n-C16:0) <=> AMP + Palmitoyl-CoA (n-C16:0CoA) + Diphosphate  (hepatocyte_cytosol)

505. carnitine O-palmitoyltransferase (C16:0Crn)
   L-Carnitine + Palmitoyl-CoA (n-C16:0CoA) <=> CoA + L-Palmitoylcarnitine (C16:0Crn)  (hepatocyte_cytosol)

506. Palmitoyl-CoA desaturase (n-C16:0CoA -> C16:1CoA, n-7)
   H+ + NADPH + O2 + Palmitoyl-CoA (n-C16:0CoA) => 2 H2O + "hexadecenoyl-CoA (C16:1CoA, n-7)" + NADP+  (hepatocyte_cytosol)

507. carnitine hexadecenoyltransferase (C16:1Crn, n7)
   L-Carnitine + "hexadecenoyl-CoA (C16:1CoA, n-7)" <=> CoA + "hexadecenoyl carnitine (C16:1Crn, n-7)"  (hepatocyte_cytosol)